[CysO sulfur-carrier protein]-Gly-NH-CH2-C(O)-S-L-cysteine (cpd31304) in ModelSEED biochemistry

formula C7H13N3O4RS, charge 1, mass 0.0; SMILES *[NH2+]CC(=O)NCC(=O)SC[C@H]([NH3+])C(=O)[O-]

Synonyms: C-terminal Gly-NH-CH(2)-C(O)S-L-Cys; CysO-S-Cysteine; a [CysO sulfur-carrier protein]-Gly-NH-CH2-C(O)-S-L-cysteine

KEGG C20729; MetaCyc CysO-S-Cysteine; ChEBI 90783

Formed in:
- H+ + phosphoserine + Thiocarboxyadenylated-ThiS-Proteins <=> Phosphate + [CysO sulfur-carrier protein]-Gly-NH-CH2-C(O)-S-L-cysteine (rxn40360, EC 2.5.1.113)
Consumed in:
- H2O + [CysO sulfur-carrier protein]-Gly-NH-CH2-C(O)-S-L-cysteine <=> H+ + L-Cysteine + Thi-S (rxn48087, EC 3.13.1.6)